MNXR167792: reaction in the MetaNetX namespace

Reaction: tetradecanedioyl-CoA (MNXM1101949) + acetyl-CoA (MNXM1104266) = 3-oxohexadecanedioyl-CoA (MNXM145742) + CoA (MNXM727276)
Mass and charge balanced.
Compounds:
- tetradecanedioyl-CoA (MNXM1101949; chebi:77084), C35H55N7O19P3S, charge -5, SMILES CC(C)(COP(=O)([O-])OP(=O)([O-])OC[C@H]1O[C@@H](N2C=NC3=C2N=CN=C3N)[C@H](O)[C@@H]1OP(=O)([O-])[O-])[C@@H](O)C(=O)NCCC(=O)NCCSC(=O)CCCCCCCCCCCCC(=O)[O-]
- acetyl-CoA (MNXM1104266; chebi:57288), C23H34N7O17P3S, charge -4, SMILES CC(=O)SCCNC(=O)CCNC(=O)[C@H](O)C(C)(C)COP(=O)([O-])OP(=O)([O-])OC[C@H]1O[C@@H](N2C=NC3=C2N=CN=C3N)[C@H](O)[C@@H]1OP(=O)([O-])[O-]
- 3-oxohexadecanedioyl-CoA (MNXM145742; chebi:77081), C37H57N7O20P3S, charge -5, SMILES CC(C)(COP(=O)([O-])OP(=O)([O-])OC[C@H]1O[C@@H](N2C=NC3=C2N=CN=C3N)[C@H](O)[C@@H]1OP(=O)([O-])[O-])[C@@H](O)C(=O)NCCC(=O)NCCSC(=O)CC(=O)CCCCCCCCCCCCC(=O)[O-]
- CoA (MNXM727276; chebi:57287), C21H32N7O16P3S, charge -4, SMILES CC(C)(COP(=O)([O-])OP(=O)([O-])OC[C@H]1O[C@@H](N2C=NC3=C2N=CN=C3N)[C@H](O)[C@@H]1OP(=O)([O-])[O-])[C@@H](O)C(=O)NCCC(=O)NCCS

The same reaction in each source database:
- Rhea 40343: 3-oxohexadecanedioyl-CoA + CoA = tetradecanedioyl-CoA + acetyl-CoA
